EID2B (Homo sapiens): relations recorded in Comparative Toxicogenomics Database
Pathway Commons computed the links between genes from records about chemicals. Many just mean that two genes share a chemical or a treatment in the cited papers.

EID2B has its expression controlled by NOG [PMID 27188386].
EID2B is affected by 2,3,7,8-tetrachlorodibenzodioxine [PMID 22574217]; acrylamide [PMID 32763439]; aflatoxin B1 [PMID 20106945, 21632981, 21641981, 27153756]; benzo[a]pyrene [PMID 21632981, 27901495]; cisplatin [PMID 27392435]; copper(II) sulfate [PMID 19549813]; crocidolite asbestos [PMID 29523930]; cyclosporin A [PMID 20106945, 25562108]; dorsomorphin [PMID 27188386]; ethyl methanesulfonate [PMID 23649840]; formaldehyde [PMID 20655997, 23649840]; gold molecular entity [PMID 34973136]; lead(0) [PMID 28903495]; methyl methanesulfonate [PMID 23649840]; methylmercury chloride [PMID 28001369]; ozone [PMID 35430440]; p-chloromercuribenzoic acid [PMID 27188386]; phenylmercury acetate [PMID 26272509, 27188386]; quercetin [PMID 21632981]; sunitinib [PMID 31533062]; temozolomide [PMID 31758290]; trichostatin A [PMID 24935251, 26272509, 27188386]; urethane [PMID 28818685]; valproic acid [PMID 23179753, 24383497, 25192806, 26272509, 27188386].